Possible Homo sapiens genes, matched automatically to the figure's text: AR, ARG1, SIRT1, MOS

Caption: Metabolic drugs and molecular pathways exploitable to drive microglia into a pro‐regenerative phenotype. Dichloroacetate (DCA) promotes glucose metabolism in mitochondria by increasing the flux of pyruvate. Dimethylfumarate (DMF) promotes an antioxidant response and mitochondrial biogenesis through activation of the Nrf2 pathway. It may also enhance TCA cycle by increasing the TCA cycle intermediate fumarate. Metformin promotes oxidative phosphorylation through AMPK activation. Aldose reductase (AR) converts glucose into sorbitol using NADPH as a cofactor. Sorbitol, in turn, activates the phospholipase C/protein kinase C signaling pathway, resulting in downstream activation of pro‐inflammatory NF‐κB. By inhibiting AR, the small‐molecule FMHM, Sorbinil, Zopolrestat, and Fidarestat, limit inflammatory microglia response. Furthermore, Fidarestat induces CREB phosphorylation to increase Arg1. SIRT1 activators, such as Resveratrol, inhibit the pro‐inflammatory NF‐kB pathway and activate fatty acid metabolism. The scheme also depicts how NF‐kB, iNOS, and NOX activities are influenced by the bioenergetics state of microglia. NADPH generated via glucose metabolism through PPP is a cofactor for the production of NO, by iNOS, and of superoxide, by NOX. NADH generated through glycolysis promotes dimerization of C‐terminal binding protein (CtBP), preventing the corepressor activity of the monomeric form on the p300 acetylase, a NK‐kB activator, with consequent activation of NF‐kB transcriptional activity
Paper: How to reprogram microglia toward beneficial functions. Marta Fumagalli, et al. Glia. 2018 Dec;66(12):2531-2549. PMC6585737, F3
Pathway figure: Metabolic drugs and molecular pathways exploitable to drive microglia into a pro‐regenerative phenotype
